Organism: Azorhizobium caulinodans ORS 571
Source: RegPrecise 3
Regulator type: Transcription factor
Size: 8 genes in 1 operons
Method: comparative genomics reconstruction; positions are relative to the first gene's start codon

Regulated operons:
- PF02635-COG388-COG2516-COG3153-COG2144-COG438 (RfaG)-AZC_0067-COG2072 (TrkA). Sites: TTTGAATG-(4)-TTTGAATG at -127 (score 7.2); CTGGCACA-(3)-ATTGCAAA at -66 (score 5.7). Genes: PF02635 (AZC_0073): probable GTP cyclohydrolase II/ATPase/Sulphur relay, DsrE/F-like protein; COG388 (AZC_0072): Nitrilase/cyanide hydratase and apolipoprotein N-acyltransferase (EC 3.5.5.7); COG2516 (AZC_0071): Biotin synthase-related radical SAM domain protein; COG3153 (AZC_0070): GCN5-related N-acetyltransferase; COG2144 (AZC_0069): AIR synthase related protein/Selenophosphate synthetase-related; COG438 (RfaG) (AZC_0068): Glycosyltransferase; AZC_0067: NAD/NADP transhydrogenase alpha subunit; COG2072 (TrkA) (AZC_0066): FAD dependent oxidoreductase.

Regulon: YrdX regulon
Regulator family: GntR/MocR
Regulator locus tag: AZC_0074
Regulog: YrdX - Rhizobiales
